# RAB35
Organism: Homo sapiens

Complexes listed under this subunit:
RAB35, RUSC2 [PDB; PDB:6if2]
ACAP2, RAB35 [PDB; PDB:6if3]
RAB35 x2, DENND1B x2 [PDB; PDB:3tw8]
RAB35 x2, DENND1A x2 [PDB; PDB:6ekk]